MNXR159396: 2-lysophosphatidylethanolamine O-acyl transferase (14:0/20:5(5Z,8Z,11Z,14Z,17Z))

Reaction: Phosphatidylethanolamine(14:0/20:5(5Z,8Z,11Z,14Z,17Z)) (MNXM1093843) + CoA (MNXM727276) = (5Z,8Z,11Z,14Z,17Z)-eicosapentaenoyl-CoA (MNXM1105681) + 1-tetradecanoyl-sn-glycero-3-phosphoethanolamine (MNXM1369092)
Not balanced or not checked.
Compounds:
- Phosphatidylethanolamine(14:0/20:5(5Z,8Z,11Z,14Z,17Z)) (MNXM1093843; biggM:pe140205n3)
- CoA (MNXM727276; chebi:57287), C21H32N7O16P3S, charge -4, SMILES CC(C)(COP(=O)([O-])OP(=O)([O-])OC[C@H]1O[C@@H](N2C=NC3=C2N=CN=C3N)[C@H](O)[C@@H]1OP(=O)([O-])[O-])[C@@H](O)C(=O)NCCC(=O)NCCS
- (5Z,8Z,11Z,14Z,17Z)-eicosapentaenoyl-CoA (MNXM1105681; chebi:73862), C41H60N7O17P3S, charge -4, SMILES CC/C=C\C/C=C\C/C=C\C/C=C\C/C=C\CCCC(=O)SCCNC(=O)CCNC(=O)[C@H](O)C(C)(C)COP(=O)([O-])OP(=O)([O-])OC[C@H]1O[C@@H](N2C=NC3=C2N=CN=C3N)[C@H](O)[C@@H]1OP(=O)([O-])[O-]
- 1-tetradecanoyl-sn-glycero-3-phosphoethanolamine (MNXM1369092; chebi:84299), C19H40NO7P, charge 0, SMILES CCCCCCCCCCCCCC(=O)OC[C@@H](O)COP(=O)([O-])OCC[NH3+]

The same reaction in each source database:
- BiGG LPEAT_MYRS_EPA_sn2_c (2-lysophosphatidylethanolamine O-acyl transferase (14:0/20:5(5Z,8Z,11Z,14Z,17Z))): Coenzyme A + Phosphatidylethanolamine(14:0/20:5(5Z,8Z,11Z,14Z,17Z)) = Timnodonyl coenzyme A + 1-Acyl-sn-glycero-3-phosphoethanolamine (n-C14:0)
